Reaction: CMP (MNXM1103302) + Sialyl (1,3) sialyl (2,6) galactosylgloboside (homo sapiens) (MNXM9107) = CMP-N-acetyl-beta-neuraminate (MNXM1103953) + Sialyl galactosylgloboside (homo sapiens) (MNXM7769)
Not balanced or not checked.
Compounds:
- CMP (MNXM1103302; chebi:60377), C9H12N3O8P, charge -2, SMILES NC1=NC(=O)N([C@@H]2O[C@H](COP(=O)([O-])[O-])[C@@H](O)[C@H]2O)C=C1
- Sialyl (1,3) sialyl (2,6) galactosylgloboside (homo sapiens) (MNXM9107; biggM:acn13acngalgbside_hs)
- CMP-N-acetyl-beta-neuraminate (MNXM1103953; chebi:57812), C20H29N4O16P, charge -2, SMILES CC(=O)N[C@H]1[C@H]([C@H](O)[C@H](O)CO)O[C@](OP(=O)([O-])OC[C@H]2O[C@@H](N3C=CC(N)=NC3=O)[C@H](O)[C@@H]2O)(C(=O)[O-])C[C@@H]1O
- Sialyl galactosylgloboside (homo sapiens) (MNXM7769; biggM:acngalgbside_hs)

The same reaction in each source database:
- BiGG: H+ + Sialyl (1,3) sialyl (2,6) galactosylgloboside (homo sapiens) + CMP C9H12N3O8P = Sialyl galactosylgloboside (homo sapiens) + CMP-N-acetylneuraminate

Names: Alpha-N-acetylgalactosaminide alpha-2,6-sialyltransferase 2

Source identifiers: BiGG ST6GALNAC21
MetaNetX MNXR104555
